Reaction: D-mannitol (MNXM1104590) + NADP(+) (MNXM5) = D-mannose (MNXM1364107) + H(+) (MNXM1) + NADPH (MNXM738702)
Mass and charge balanced.
Compounds:
- D-mannitol (MNXM1104590; chebi:16899), C6H14O6, charge 0, SMILES OC[C@@H](O)[C@@H](O)[C@H](O)[C@H](O)CO
- NADP(+) (MNXM5; chebi:58349), C21H25N7O17P3, charge -3, SMILES NC(=O)C1=CC=C[N+]([C@@H]2O[C@H](COP(=O)([O-])OP(=O)([O-])OC[C@H]3O[C@@H](N4C=NC5=C4N=CN=C5N)[C@H](OP(=O)([O-])[O-])[C@@H]3O)[C@@H](O)[C@H]2O)=C1
- D-mannose (MNXM1364107; chebi:4208), C6H12O6, charge 0, SMILES OC[C@H]1OC(O)[C@@H](O)[C@@H](O)[C@@H]1O
- H(+) (MNXM1; mnx:PROTON), H, charge 1, SMILES [H+]
- NADPH (MNXM738702; chebi:57783), C21H26N7O17P3, charge -4, SMILES NC(=O)C1=CN([C@@H]2O[C@H](COP(=O)([O-])OP(=O)([O-])OC[C@H]3O[C@@H](N4C=NC5=C4N=CN=C5N)[C@H](OP(=O)([O-])[O-])[C@@H]3O)[C@@H](O)[C@H]2O)C=CC1

The same reaction in each source database:
- SABIO-RK: H+ + NADPH + D-Mannose = NADP+ + Mannitol

Names: aldose reductase
EC numbers: 1.1.1.21 (aldose reductase)
Source identifiers: SABIO-RK 7779
MetaNetX MNXR133468
